Citrate cycle (TCA cycle) in Komagataella phaffii GS115
Subsystem of OptFlux repository model iLC915, a genome-scale metabolic model of Komagataella phaffii GS115. It holds 18 reactions and 15 genes.

1. (S)-malate hydro-lyase (fumarate-forming)
   (S)-Malate_C4H6O5 <-> H2O_H2O + Fumarate_C4H4O4  (mitochondria)
   Genes: PAS_chr3_0647

2. acetyl-CoA:oxaloacetate C-acetyltransferase (thioester-hydrolysing)
   H2O_H2O + Acetyl-CoA_C23H38N7O17P3S + Oxaloacetate_C4H4O5 -> CoA_C21H36N7O16P3S + Citrate_C6H8O7  (mitochondria)
   Genes: PAS_chr1-1_0475

3. Succinate:CoA ligase (GDP-forming)
   CoA_C21H36N7O16P3S + GTP_C10H16N5O14P3 + Succinate_C4H6O4 <-> Orthophosphate_H3PO4 + Succinyl-CoA_C25H40N7O19P3S + GDP_C10H15N5O11P2  (mitochondria)
   Genes: PAS_chr3_0831 and PAS_chr2-2_0407

4. succinyl-CoA:enzyme N6-(dihydrolipoyl)lysine S-succinyltransferase
   [Dihydrolipoyllysine-residue succinyltransferase] S-succinyldihydrolipoyllysine_C12H20NO4S2R + CoA_C21H36N7O16P3S -> Succinyl-CoA_C25H40N7O19P3S + Enzyme N6-(dihydrolipoyl)lysine_C8H16NOS2R  (mitochondria)
   Genes: PAS_chr1-3_0094

5. enzyme N6-(dihydrolipoyl)lysine:NAD+ oxidoreductase
   Enzyme N6-(dihydrolipoyl)lysine_C8H16NOS2R + NAD+_C21H28N7O14P2 -> Enzyme N6-(lipoyl)lysine_C8H14NOS2R + H+_H + NADH_C21H29N7O14P2  (mitochondria)
   Genes: PAS_chr2-2_0048

6. (S)-malate:NAD+ oxidoreductase
   (S)-Malate_C4H6O5 + NAD+_C21H28N7O14P2 <-> H+_H + Oxaloacetate_C4H4O5 + NADH_C21H29N7O14P2  (mitochondria)
   Genes: PAS_chr2-1_0238

7. 2-oxoglutarate dehydrogenase complex: oxoglutarate dehydrogenase
   3-Carboxy-1-hydroxypropyl-ThPP_C16H25N4O10P2S + Enzyme N6-(lipoyl)lysine_C8H14NOS2R -> [Dihydrolipoyllysine-residue succinyltransferase] S-succinyldihydrolipoyllysine_C12H20NO4S2R + Thiamin diphosphate_C12H19N4O7P2S  (mitochondria)
   Genes: PAS_chr2-1_0089

8. oxoglutarate dehydrogenase (succinyl-transferring);
   2-Oxoglutarate_C5H6O5 + Thiamin diphosphate_C12H19N4O7P2S -> 3-Carboxy-1-hydroxypropyl-ThPP_C16H25N4O10P2S + CO2_CO2  (mitochondria)
   Genes: PAS_chr2-1_0089

9. citrate hydroxymutase
   Citrate_C6H8O7 <-> Isocitrate_C6H8O7  (mitochondria)
   Genes: PAS_chr3_0659 or PAS_chr1-3_0104

10. Isocitrate:NADP+ oxidoreductase
   Isocitrate_C6H8O7 + NAD+_C21H28N7O14P2 -> Oxalosuccinate_C6H6O7 + H+_H + NADH_C21H29N7O14P2  (mitochondria)
   Genes: PAS_chr2-1_0120 and PAS_chr4_0580

11. oxalosuccinate carboxy-lyase (2-oxoglutarate-forming)
   Oxalosuccinate_C6H6O7 -> 2-Oxoglutarate_C5H6O5 + CO2_CO2  (mitochondria)
   Genes: PAS_chr2-1_0120 and PAS_chr4_0580

12. (S)-malate hydro-lyase (fumarate-forming)
   (S)-Malate_C4H6O5 <-> H2O_H2O + Fumarate_C4H4O4  (cytoplasm)
   Genes: PAS_chr3_0647

13. citrate hydroxymutase
   Citrate_C6H8O7 <-> Isocitrate_C6H8O7  (cytoplasm)

14. Isocitrate:NADP+ oxidoreductase
   NADP+_C21H29N7O17P3 + Isocitrate_C6H8O7 -> NADPH_C21H30N7O17P3 + Oxalosuccinate_C6H6O7 + H+_H  (cytoplasm)
   Genes: PAS_chr2-1_0580 and PAS_chr1-1_0233

15. oxalosuccinate carboxy-lyase (2-oxoglutarate-forming)
   Oxalosuccinate_C6H6O7 -> 2-Oxoglutarate_C5H6O5 + CO2_CO2  (cytoplasm)
   Genes: PAS_chr2-1_0580 and PAS_chr1-1_0233

16. (S)-malate:NAD+ oxidoreductase
   NAD+_C21H28N7O14P2 + (S)-Malate_C4H6O5 <-> NADH_C21H29N7O14P2 + Oxaloacetate_C4H4O5 + H+_H  (cytoplasm)
   Genes: PAS_chr4_0815

17. acetyl-CoA:oxaloacetate C-acetyltransferase (thioester-hydrolysing)
   Oxaloacetate_C4H4O5 + H2O_H2O + Acetyl-CoA_C23H38N7O17P3S -> Citrate_C6H8O7 + CoA_C21H36N7O16P3S  (peroxisome)

18. citrate hydroxymutase
   Citrate_C6H8O7 <-> Isocitrate_C6H8O7  (peroxisome)

Genes: PAS_chr3_0647, PAS_chr3_0659, PAS_chr1-3_0104, PAS_chr2-1_0089, PAS_chr2-1_0580, PAS_chr1-1_0233, PAS_chr2-1_0238, PAS_chr2-1_0120, PAS_chr4_0580, PAS_chr3_0831, PAS_chr2-2_0407, PAS_chr1-3_0094, PAS_chr1-1_0475, PAS_chr2-2_0048, PAS_chr4_0815